MNXR107699: protein-N(pi)-phosphohistidine:D-glucose 6-phosphotransferase

Reaction: alpha-D-glucose 6-phosphate + 2 H(+) + Protein histidine = D-glucose + Protein N(pi)-phospho-L-histidine
Mass and charge balanced.
Compounds:
- alpha-D-glucose 6-phosphate (MNXM1105855; chebi:58225), C6H11O9P, charge -2, SMILES O=P([O-])([O-])OC[C@H]1O[C@H](O)[C@H](O)[C@@H](O)[C@@H]1O
- H(+) (MNXM1; mnx:PROTON), H, charge 1, SMILES [H+]
- Protein histidine (MNXM3704; keggC:C00615), C7H8N4O2*2, charge 0, SMILES [*]NC(=O)[C@H](CC1=CNC=N1)NC([*])=O
- D-glucose (MNXM1364061; chebi:4167), C6H12O6, charge 0, SMILES OC[C@H]1OC(O)[C@H](O)[C@@H](O)[C@@H]1O
- Protein N(pi)-phospho-L-histidine (MNXM90093; keggC:C04261), C7H9N4O5P*2, charge 0, SMILES [*]NC(=O)[C@H](CC1=CN=CN1P(=O)(O)O)NC([*])=O
EC numbers: 2.7.1.199 (protein-N(pi)-phosphohistidine--D-glucose phosphotransferase)

The same reaction in each source database:
- KEGG R02738 (protein-N(pi)-phosphohistidine:D-glucose 6-phosphotransferase): Protein N(pi)-phospho-L-histidine + D-Glucose <=> Protein histidine + alpha-D-Glucose 6-phosphate
- ModelSEED rxn39360 (protein-N(pi)-phosphohistidine:D-glucose 6-phosphotransferase): D-Glucose + Protein N-pros-phosphohistidine = Protein histidine + alpha-D-Glucose 6-phosphate
